One subsystem of Ankrah2021 - Genome scale metabolic model of Drosophila gut microbe Acetobacter fabarum (BioModels MODEL2002040002), a genome-scale metabolic model of Acetobacter fabarum: 2 reactions and 1 gene.

1. Glutaminase, EC 3.5.1.2, 3.5.1.38, 6.3.5.5
   L-Glutamine + H2O -> L-Glutamate + Ammonium  (cytoplasm)
   Genes: HK20_06790

2. Glutaminase, EC 3.5.1.2, 3.5.1.38, 6.3.5.5
   L-Glutamine + H2O -> L-Glutamate + Ammonium  (periplasm)
   Genes: HK20_06790

Subsystem: Glutamate Metabolism